Compound: 1,1,1-Trichloroethane
KEGG compound C18246
Also called: Methylchloroform

Properties:
* Formula: C2H3Cl3
* Exact mass: 131.9300
* Mol weight: 133.40

Reactions:
* 1,1,1-Trichloroethane + NADH + H+ + Oxygen <=> Trichloroethanol + NAD+ + H2O (R09148, EC 1.14.13.25)
* 1,1,1-Trichloroethane <=> 1,1-Dichloroethane + Hydrochloric acid (R09154, EC 1.97.1.-)

Pathways:
* Chloroalkane and chloroalkene degradation (map00625)
* Microbial metabolism in diverse environments (map01120)

Cross-references:
* CAS: 71-55-6
* PubChem: 103061428
* ChEBI: 36015
